ddx46 (ZFIN:ZDB-GENE-030131-667)
GO-CAM causal activity model. Organism: Danio rerio.

Annotated activities:
- ddx46 acts causally upstream of or within definitive hemopoiesis [mutant phenotype: PMID 23635340]
- ddx46 acts causally upstream of or within exocrine pancreas development [mutant phenotype: PMID 22442707]
- ddx46 acts causally upstream of or within digestive tract morphogenesis [mutant phenotype: PMID 22442707]
- ddx46 acts causally upstream of or within brain development [mutant phenotype: PMID 22442707]
- ddx46 acts causally upstream of or within mRNA splicing, via spliceosome [mutant phenotype: PMID 22442707]
- ddx46 acts causally upstream of or within liver morphogenesis [mutant phenotype: PMID 22442707]
- ddx46 acts causally upstream of or within positive regulation of erythrocyte differentiation [mutant phenotype: PMID 23635340]
- ddx46 acts causally upstream of or within positive regulation of hematopoietic stem cell differentiation [mutant phenotype: PMID 23635340]
- ddx46 acts causally upstream of or within positive regulation of lymphocyte differentiation [mutant phenotype: PMID 23635340]